Organism: Pseudomonas aeruginosa PAO1
Source: Abasy Atlas

Activated targets (17):
- poxB (PA5297), pyruvate dehydrogenase (cytochrome): strong evidence
- mexF (PA2494), resistance-nodulation-cell division (RND) multidrug efflux transporter MexF: strong evidence
- ampDh2 (PA5485), protein AmpDh2: strong evidence
- ampDh3 (PA0807), protein AmpDh3: strong evidence
- rsmZ (PA3621.1), regulatory RNA RsmZ: strong evidence
- nagZ (PA3005), beta-hexosaminidase: strong evidence
- ampC (PA4110), beta-lactamase: strong evidence
- rpoS (PA3622), RNA polymerase sigma factor RpoS: strong evidence
- oprN (PA2495), Multidrug efflux outer membrane protein OprN: strong evidence
- mvfR (PA1003), transcriptional regulator MvfR: strong evidence
- ampG (PA4393), AmpG protein: strong evidence
- ampD (PA4522), N-acetyl-anhydromuranmyl-L-alanine amidase: strong evidence
- lasB (PA3724), elastase LasB: strong evidence
- rhlR (PA3477), transcriptional regulator RhlR: strong evidence
- mexE (PA2493), resistance-nodulation-cell division (RND) multidrug efflux membrane fusion protein MexE: strong evidence
- prtR (PA0611), transcriptional regulator PrtR: strong evidence
- PA4218, transporter: strong evidence

Repressed targets (7):
- creD (PA0465), hypothetical protein: strong evidence
- lasR (PA1430), transcriptional regulator LasR: strong evidence
- mexT (PA2492), transcriptional regulator MexT: strong evidence
- algU (PA0762), RNA polymerase sigma factor AlgU: strong evidence
- lasA (PA1871), LasA protease: strong evidence
- algB (PA5483), two-component response regulator AlgB: strong evidence
- lasI (PA1432), autoinducer synthesis protein LasI: strong evidence

Targets with no stated sign (4):
- PA2896, RNA polymerase sigma factor: strong evidence
- PA0149, ECF subfamily sigma-70 factor: strong evidence
- pvdS (PA2426), extracytoplasmic-function sigma-70 factor: strong evidence
- femI (PA1912), ECF sigma factor FemI: strong evidence

Regulon: ampR regulon
Regulator gene: PA4109, transcriptional regulator AmpR
